Gene set: COVINGTON_AUXIN_CIRCADIAN_UP
Species: Arabidopsis thaliana
Database: PlantGSEA
Description: Induced by auxin in expressed and circadian-Regulated (Table S3 PubmedID:17683202)

The circadian clock plays a pervasive role in the temporal regulation of plant physiology, environmental responsiveness, and development. In contrast, the phytohormone auxin plays a similarly far-reaching role in the spatial regulation of plant growth and development. Went and Thimann noted 70 years ago that plant sensitivity to auxin varied according to the time of day, an observation that they could not explain. Here we present work that explains this puzzle, demonstrating that the circadian clock regulates auxin signal transduction. Using genome-wide transcriptional profiling, we found many auxin-induced genes are under clock regulation. We verified that endogenous auxin signaling is clock regulated with a luciferase-based assay. Exogenous auxin has only modest effects on the plant clock, but the clock controls plant sensitivity to applied auxin. Notably, we found both transcriptional and growth responses to exogenous auxin are gated by the clock. Thus the circadian clock regulates some, and perhaps all, auxin responses. Consequently, many aspects of plant physiology not previously thought to be under circadian control may show time-of-day¨Cspecific sensitivity, with likely important consequences for plant growth and environmental responses
Authors: Liming Lai and Xijin Ge
Collection: Literature

Genes (48):
AGP15, AT1G18810, AT1G29430, AT1G29460, AT1G29500, AT1G69160, AT2G36220, AT3G01490, AT3G13980, AT3G62630, AT4G09890, AT4G36010, AT4G38860, AT5G02760, AT5G12050, AT5G13400, AT5G48900, AT5G62280, ATAUX2-11, AUF1, BEN1, BGAL10, BZIP61, CYP96A1, DFL1,
DGR2, EXPA1, EXPA11, EXPA8, FQR1, GH3.17, GH9C2, GT18, IAA14, IAA2, IAA29, MAKR6, PDCB4, PIN3, PIN7, SAUR23, SAUR63, SAUR68, SAUR75, SHY2, TIP, WES1, WNK1
